Mathematical Models Light Up Plant Signaling
Mathematical Models Light Up Plant Signaling. Yin Hoon Chew, et al. Plant Cell. 2014 Jan;26(1):5-20. PMC3963593, F2

Mathematical Models Describing the Circadian Clock and the Photoperiod Pathway in Arabidopsis.The CCA1/LHY-TOC1 feedback loop (Model I) was extended to include a delay between TOC1 and CCA1/LHY mRNA (X) and a light input independent of CCA1/LHY (Y) (Model II). Y was identified to be GI (Model III) and X as the EC (Model IV). The circadian clock model has also been extended to include the photoperiod pathway, which described the dual roles of CDF1 and FKF1 in regulating CO and FT mRNA (Model IV). PIF4 regulates FT mRNA in a temperature-dependent manner (red); this is not considered in the mathematical model (dotted lines). Orange, circadian clock; green, photoperiod pathway.

Possible Homo sapiens genes, matched automatically to the figure's text: CCA1, PRR7, PRR9, TRNT1, GNAO1, GNAI1, GNAI2, GNAI3, GNAT1, GNAT2, GNAT3, GNAZ
